Reaction: parathion = paraoxon
Not balanced or not checked.
Compounds:
- parathion (MNXM2552; chebi:27928), C10H14NO5PS, charge 0, SMILES CCOP(=S)(OCC)OC1=CC=C([N+](=O)[O-])C=C1
- paraoxon (MNXM4766; chebi:27827), C10H14NO6P, charge 0, SMILES CCOP(=O)(OCC)OC1=CC=C([N+](=O)[O-])C=C1

The same reaction in each source database:
- KEGG: Parathion <=> Paraoxon
- ModelSEED: DNTP = Paraoxon

Names: parathion oxidoreductase; R08579
EC numbers: 1.14.-.-
Source identifiers: KEGG R08579, ModelSEED rxn14251
MetaNetX MNXR112111
